# PESARESI_STN7-1MUTANT/COL-0_UP

Organism: Arabidopsis thaliana
Source: PlantGSEA

Up-regulated in the stn7-1 mutant compared to Col-0. (Table S3 PubmedID:19706797)

Genes (110):
EDA25, AT2G37690, PDE312, SWEET2, RR5, FLN1, AT4G33760, AT1G52930, RH39, RbcX1, HDA3, TPS11, MEE14, GRP4, AT1G13650, RVE1, KCS16, ROC2, AT5G55220, EXPA11, HEMC, AT5G19750, CR88, CPN60B, AT2G21210,
EMB3143, AT1G56050, CS26, AT1G23390, AT3G21300, FTSZ1-1, AT2G39670, FER3, OVA1, PTAC15, EXPA1, AT5G44020, AT3G09580, FLN2, MDAR6, AT1G33340, AT2G40400, PTAC17, RACK1B_AT, MES18, RRF, AT4G34290, DIN10, THI2.2, RPL3B,
PGL5, GYRA, PAB4, AT5G48470, AT1G23205, ARR6, AT3G62950, CPZ, FIB2, AT5G46580, BZIP61, EXPA8, OMR1, CLC-A, AT3G16780, UGT76C2, AT3G06530, YLMG1-1, PRIN2, SYCO ARATH, AT1G63660, NSN1, AT4G12600, AT4G00600, FTSH12,
NAP57, ERS, HBI1, AT2G44040, AT2G15000, AT4G26370, AT5G62720, CPN60A, BRS1, AT3G03920, EMB3108, RFC3, ARR15, PAP8, NOP56, AT3G23940, AT5G66530, PDE340, MAP1C, TIC110, PTAC12, WOL, AT5G09510, MOD1, BXL1,
AT5G22920, CP29, AT5G54100, RACK1C_AT, AT4G28450, EMB3012, TRX z, PRMT3, PTAC14, CHLI2

Collection: Literature
